Organism: Mammalia
Source: CORUM 5.0

Subunits:
Ehd4
PACSIN1

Complex: Ehd4-PACSIN1 complex